A biochemical reaction

## Equation
Dimethylallyl diphosphate + Naringenin <=> Diphosphate + Sophoraflavanone B

## Compounds
- Diphosphate (C00013, H4P2O7)
- Dimethylallyl diphosphate (C00235, C5H12O7P2)
- Naringenin (C00509, C15H12O5)
- Sophoraflavanone B (C18023, C20H20O5)

## Substrate-product pairs
- Naringenin / Sophoraflavanone B (RC01869)

The reaction described above: dimethylallyl-diphosphate:naringenin 8-dimethylallyltransferase
KEGG reaction R08951

## Enzymes
- naringenin 8-dimethylallyltransferase (EC 2.5.1.70)

## Cross-references
- RHEA: 15436
